Ortholog: glycyl-tRNA synthetase
KEGG ortholog K01880
Symbol: GARS, glyS1
EC: 6.1.1.14

Reactions catalysed:
* ATP + Glycine + tRNA(Gly) <=> AMP + Diphosphate + Glycyl-tRNA(Gly) (R03654)

Pathways:
* Aminoacyl-tRNA biosynthesis (map00970)

Diseases:
* Charcot-Marie-Tooth disease (H00264)
* Spinal muscular atrophy (H00455)
* Distal hereditary motor neuropathies (H00856)

Functional classification:
* KEGG Orthology (KO) > Brite Hierarchies > Protein families: metabolism > Amino acid related enzymes
* KEGG Orthology (KO) > Brite Hierarchies > Protein families: genetic information processing > Transfer RNA biogenesis
* KEGG Orthology (KO) > Brite Hierarchies > Protein families: genetic information processing > Mitochondrial biogenesis
* Enzymes > 6. Ligases > 6.1  Forming carbon-oxygen bonds > 6.1.1  Ligases forming aminoacyl-tRNA and related compounds > 6.1.1.14  glycine---tRNA ligase
* Amino acid related enzymes > Aminoacyl-tRNA synthetase > Class II (C/G)
* Transfer RNA biogenesis > Eukaryotic type > Aminoacyl-tRNA synthetases (AARSs) > Other AARSs
* Mitochondrial biogenesis > Mitochondrial DNA transcription, translation, and replication factors > Mitochondrial transcription and translation factors > Other mitochondrial DNA transcription and translation factors
* Aminoacyl-tRNA synthetases [br01613.html] > Aminoacyl-tRNA synthetases in prokaryotes and eukaryotes

Genes in model organisms:
* Homo sapiens (human): GARS1
* Mus musculus (house mouse): Gars1
* Drosophila melanogaster (fruit fly): GlyRS
* Caenorhabditis elegans (nematode): gars-1
* Saccharomyces cerevisiae (budding yeast): GRS1, GRS2
* Arabidopsis thaliana (thale cress): AT1G29870, AT1G29880, AT3G44740
* Rattus norvegicus (rat): Gars1
* Danio rerio (zebrafish): gars1
* Schizosaccharomyces pombe (fission yeast): grs1
* Oryza sativa japonica (Japanese rice): 4335708, 4346171
* Mycobacterium tuberculosis H37Rv: glyS

Cross-references:
* COG: COG0423
* GO: 0004820

References:
* Szymanski M et al. Aminoacyl-tRNA synthetases database. Nucleic Acids Res 29:288-90 (2001) doi:10.1093/nar/29.1.288
* Shiba K et al. Human glycyl-tRNA synthetase. Wide divergence of primary structure from bacterial counterpart and species-specific aminoacylation. J Biol Chem 269:30049-55 (1994) PMID:7962006
